MNXR168625: 5-methyltetrahydrosarcinapterin:corrinoid/iron-sulfur protein Co-methyltransferase

Reaction: Co(I)-[corrinoid Fe-S protein] + 5-methyltetrahydrosarcinapterin = methyl-Co(III)-[corrinoid Fe-S protein] + 5,6,7,8-tetrahydrosarcinapterin
Not balanced or not checked.
Compounds:
- Co(I)-[corrinoid Fe-S protein] (MNXM1090246; rheaG:11110)
- 5-methyltetrahydrosarcinapterin (MNXM38238; chebi:64267), C36H50N7O19P, charge -4, SMILES C[C@@H]1NC2=C(C(=O)NC(N)=N2)N(C)[C@H]1[C@@H](C)NC1=CC=C(C[C@H](O)[C@H](O)[C@H](O)CO[C@H]2O[C@H](COP(=O)([O-])O[C@@H](CCC(=O)[O-])C(=O)N[C@@H](CCC(=O)[O-])C(=O)[O-])[C@@H](O)[C@H]2O)C=C1
- methyl-Co(III)-[corrinoid Fe-S protein] (MNXM1090247; rheaG:11111)
- 5,6,7,8-tetrahydrosarcinapterin (MNXM1462; chebi:59924), C35H48N7O19P, charge -4, SMILES C[C@@H]1NC2=C(N[C@H]1[C@@H](C)NC1=CC=C(C[C@H](O)[C@H](O)[C@H](O)CO[C@H]3O[C@H](COP(=O)([O-])O[C@@H](CCC(=O)[O-])C(=O)N[C@@H](CCC(=O)[O-])C(=O)[O-])[C@@H](O)[C@H]3O)C=C1)C(=O)NC(N)=N2
EC numbers: 2.1.1.245 (5-methyltetrahydrosarcinapterin:corrinoid/iron-sulfur protein Co-methyltransferase)

The same reaction in each source database:
- Rhea 45196: 5,6,7,8-tetrahydrosarcinapterin + methyl-Co(III)-[corrinoid Fe-S protein] = 5-methyltetrahydrosarcinapterin + Co(I)-[corrinoid Fe-S protein] + H(+)
